dhcr7 (ZFIN:ZDB-GENE-030912-9)
GO-CAM causal activity model. Organism: Danio rerio.

Annotated activities:
- dhcr7 has oxidoreductase activity, acting on the CH-CH group of donors, NAD or NADP as acceptor [direct assay: PMID 28357621]